MNXR199199: reaction in the MetaNetX namespace

Reaction: 3-O-{alpha-L-Rha-(1->3)-[beta-D-Gal-(1->2)]-beta-D-GlcA}-quillaic acid beta-D-Fuc ester = 3-O-{alpha-L-Rha-(1->3)-[beta-D-Gal-(1->2)]-beta-D-GlcA}-quillate
Not balanced or not checked.
Compounds:
- 3-O-{alpha-L-Rha-(1->3)-[beta-D-Gal-(1->2)]-beta-D-GlcA}-quillaic acid beta-D-Fuc ester (MNXM1413226; chebi:234181), C54H83O24, charge -1, SMILES C[C@@H]1O[C@@H](O[C@H]2[C@H](O)[C@@H](C(=O)[O-])O[C@@H](O[C@H]3CC[C@]4(C)[C@H]5CC=C6[C@@H]7CC(C)(C)CC[C@]7(C(=O)O[C@@H]7O[C@H](C)[C@H](O)[C@H](O)[C@H]7O)[C@H](O)C[C@@]6(C)[C@]5(C)CC[C@H]4[C@]3(C)C=O)[C@@H]2O[C@@H]2O[C@H](CO)[C@H](O)[C@H](O)[C@H]2O)[C@H](O)[C@H](O)[C@H]1O
- 3-O-{alpha-L-Rha-(1->3)-[beta-D-Gal-(1->2)]-beta-D-GlcA}-quillate (MNXM1413228; chebi:234183), C48H72O20, charge -2, SMILES C[C@@H]1O[C@@H](O[C@H]2[C@H](O)[C@@H](C(=O)[O-])O[C@@H](O[C@H]3CC[C@]4(C)[C@H]5CC=C6[C@@H]7CC(C)(C)CC[C@]7(C(=O)[O-])[C@H](O)C[C@@]6(C)[C@]5(C)CC[C@H]4[C@]3(C)C=O)[C@@H]2O[C@@H]2O[C@H](CO)[C@H](O)[C@H](O)[C@H]2O)[C@H](O)[C@H](O)[C@H]1O

The same reaction in each source database:
- KEGG R13156: Quillaic acid 3-O-alpha-L-rhamnosyl-1,3-(beta-D-galactosyl-1,2)-beta-D-glucuronide <=> Quillaic acid 3-O-alpha-L-rhamnosyl-1,3-(beta-D-galactosyl-1,2)-beta-D-glucuronide-28-O-beta-D-fucoside
